Organism: Plasmodium falciparum 3D7
Source: Malaria Parasite Metabolic Pathways (MPMP)

Proteins in the map:
- PF3D7_1105000
- PF3D7_1435300: glutamate synthase [NADH], putative
- PF3D7_0415200: conserved Plasmodium protein, unknown function
- PF3D7_0708500: heat shock protein 86 family protein
- PF3D7_1202400: peptidyl-prolyl cis-trans isomerase
- PF3D7_1136900: subtilisin-like protease 2
- PF3D7_1005300: conserved Plasmodium protein, unknown function
- PF3D7_0522400: conserved Plasmodium protein, unknown function
- PF3D7_1139300: ap2 domain transcription factor ap2-g5, putative
- PF3D7_1407000: LCCL domain-containing protein
- PF3D7_1474500: splicing factor 3A subunit 1, putative
- PF3D7_0714300: palmitoyltransferase, putative
- PF3D7_0829500: conserved Plasmodium protein, unknown function
- PF3D7_0620000: PIMMS43 protein
- PF3D7_0629700: SET domain protein, putative
- PF3D7_1037500: dynamin-like protein
- PF3D7_0408400: conserved Plasmodium protein, unknown function
- PF3D7_0303000: N-ethylmaleimide-sensitive fusion protein
- PF3D7_1434500
- PF3D7_1231600: pre-mRNA-splicing factor ATP-dependent RNA helicase PRP2, putative
- PF3D7_1433300: histone-binding protein rbbp7, putative,
- PF3D7_1436800: ATP-dependent Clp protease proteolytic subunit
- PF3D7_1016500: Plasmodium exported protein (PHISTc), unknown function

This is the pathway Putative SUMO substrates

Category: Biochemistry > Post-translational - Ubiquitin-dependent processes
